Automatic matches of the figure's words to Homo sapiens gene names (unchecked): F8, MDFIC, BCHE, CHN2, NKX2-1, CXCL9, CLU

Caption: A biosynthetic pathway for bacteriochlorophylls in strain TT6T. This pathway is inferred from genes encoding enzymes that catalyze each step of the established bacteriochlorophyll biosynthesis pathway. The molecular structures are adapted from KEGG
Paper: Analysis of the Genomes and Adaptive Traits of Skermanella cutis sp. nov., a Human Skin Isolate, and the Type Strains Skermanella rosea and Skermanella mucosa. Yujin Choi, et al. Microorganisms. 2025 Jan;13(1). PMC11767975, F5
Pathway figure: Biosynthetic pathway for bacteriochlorophylls in strain TT6T
